A drug

Properties:
* Formula: C18H23N5O3
* Exact mass: 357.1801
* Mol weight: 357.4069

Efficacy:
* Antihypotensive

Class:
* Cardiovascular agent
* DG01703  Cardiotonic
* DG01702  Phenethylamine cardiotonic
* DG01610  Xanthine-type cardiotonics
* Respiratory system agent
* DG01616  Xanthine derivative
* DG01610  Xanthine-type cardiotonics

This drug is Cafedrine (BAN).
KEGG drug D07151

Classification:
* Anatomical Therapeutic Chemical (ATC) classification > C CARDIOVASCULAR SYSTEM > C01 CARDIAC THERAPY > C01C CARDIAC STIMULANTS EXCL. CARDIAC GLYCOSIDES > C01CA Adrenergic and dopaminergic agents > C01CA21 Cafedrine
* Drug groups > Cardiovascular agent > DG01703  Cardiotonic > DG01702  Phenethylamine cardiotonic
* Drug groups > Cardiovascular agent > DG01703  Cardiotonic > DG01610  Xanthine-type cardiotonics
* Drug groups > Respiratory system agent > DG01616  Xanthine derivative > DG01610  Xanthine-type cardiotonics

Comment:
* ATC code: C01CA21

Cross-references:
* CAS: 58166-83-9
* PubChem: 51091490
* LigandBox: D07151
* NIKKAJI: J34.703E
